Regulon: AglR regulon
Organism: Rhizobium leguminosarum bv. viciae 3841
Source: RegPrecise 3
Regulator type: Transcription factor
Regulation mode: repressor
Size: 8 genes in 3 operons
Method: comparative genomics reconstruction; positions are relative to the first gene's start codon
Biological process: Alpha-glucosides utilization
Effector: Alpha-glucoside; Maltose; Trehalose; Sucrose
Regulator family: LacI
Regulator locus tag: RL0744
Regulog: AglR - Rhizobiales

Regulated operons:
Operon aglE-aglF-aglG-aglA-aglK
  Sites: CATCCAAAGCGCTTTCAATT at -245 (score 5.9); GGGTCAAAGCGCTTTGAAAT at -73 (score 6.3)
  aglE (RL0745): Alpha-glucoside ABC transporter periplasmic sugar-binding protein
  aglF (RL0746): Alpha-glucoside ABC transporter permease protein
  aglG (RL0747): Alpha-glucoside ABC transporter permease protein
  aglA (RL0748): Alpha-glucosidase AglA
  aglK (RL0749): Alpha-glucoside transport ATP-binding protein AglK
Operon aglR
  Sites: ATTTCAAAGCGCTTTGACCC at -256 (score 6.3); AATTGAAAGCGCTTTGGATG at -84 (score 5.9)
  aglR (RL0744): Transcriptional regulator of alpha-glucoside utilization, LacI family
Operon thuA-RL3685
  Site: TTTCCAAAGCGCTTTGAATC at -66 (score 6.2)
  thuA (RL3686): Trehalose utilization protein
  RL3685: Oxidoreductase (EC 1.1.1.-)
